Organism: Mus musculus
Source: PhosphoSitePlus regulatory sites

Modified sites with a known effect (8):
- Y755 phosphorylation: DDTRDNVyYYDEEGG | function: molecular association, regulation | protein binding: CBLL1 (induced) | PMID 11836526
- Y756 phosphorylation: DTRDNVYyYDEEGGG | function: molecular association, regulation | protein binding: CBLL1 (induced) | PMID 11836526
- S840 phosphorylation: LVFDYEGsGSEAASL | domain CADH_Y-type_LIR | function: molecular association, regulation | protein binding: CTNNB1 (induced) | PMID 11348595
- S842 phosphorylation: FDYEGSGsEAASLSS | domain CADH_Y-type_LIR | function: molecular association, regulation | protein binding: CTNNB1 (induced) | PMID 11348595
- S846 phosphorylation: GSGSEAAsLSSLNSS | domain CADH_Y-type_LIR | function: intracellular localization | note: internalization of E-cadherin off the cell surface | PMID 24063632
- S848 phosphorylation: GSEAASLsSLNSSES | domain CADH_Y-type_LIR | function: molecular association, regulation | protein binding: CTNNB1 (induced) | PMID 11348595
- S853 phosphorylation: SLSSLNSsESDQDQD | domain CADH_Y-type_LIR | function: molecular association, regulation | process: cell adhesion, altered | protein binding: CTNNB1 (induced) | PMID 10671552
- S855 phosphorylation: SSLNSSEsDQDQDYD | domain CADH_Y-type_LIR | function: molecular association, regulation | process: cell adhesion, altered | protein binding: CTNNB1 (induced) | PMID 10671552

Protein: Cdh1 (cadherin 1)
Protein type: Cell adhesion; Membrane protein, integral; Motility/polarity/chemotaxis; UBIQUITIN LIGASE; Ubiquitin ligase
UniProt: P09803
